Ortholog: MFS transporter, DHA1 family, multidrug resistance protein
KEGG ortholog K08153
Symbol: blt

Functional classification:
- KEGG Orthology (KO) > Brite Hierarchies > Protein families: signaling and cellular processes > Transporters
- Transporters > Major facilitator superfamily (MFS) > Drug transporters > Drug:H+ antiporter-1 (12 spanner) (DHA1) family

Genes in model organisms:
- Bacillus subtilis subsp. subtilis 168: blt

Cross-references:
- COG: COG2814
- TC: 2.A.1.2.8

References:
- Ahmed M et al. Two highly similar multidrug transporters of Bacillus subtilis whose expression is differentially regulated. J Bacteriol 177:3904-10 (1995) PMID:7608059
